Urokinase-type plasminogen activator (uPA) and uPAR-mediated signaling
Source: NCI Pathway Interaction Database, through Pathway Commons. Organism: Homo sapiens.
Genes (40): BCAR1, CRK, CTRC, CTSG, DOCK1, EGFR, ELANE, FGA, FGB, FGG, FN1, FPR1, FPR2, FPR3, GPLD1, HGF, ITGA3, ITGA5, ITGAM, ITGAV, ITGB1, ITGB2, ITGB3, ITGB5, KLK4, LRP1, MMP12, MMP13, MMP3, MMP9, NCL, PLAU, PLAUR, PLG, RAC1, SERPINE1, SRC, TGFB1, VLDLR, VTN
Small molecules (4): 17beta-hydroxy-5alpha-androstan-3-one; GTP; sphingosine 1-phosphate; testosterone
The pairs below are inferred automatically from reactions and complexes. Any citations are for those, not for the pair itself.

Network:
- GTP affects SRC [PMID 7513258, 10397732, 10675331, 11136732, 11160627, 11230698 and 18 more].
- 17beta-hydroxy-5alpha-androstan-3-one affects SRC [PMID 7513258, 10397732, 10675331, 11136732, 11257116, 11532961 and 14 more].
- testosterone affects SRC [PMID 7513258, 10397732, 10675331, 11136732, 11257116, 11532961 and 13 more].
- sphingosine 1-phosphate affects RAC1 [PMID 7627555, 9808620, 9854026, 9860979, 10640397, 10727406 and 50 more].
- BCAR1 changes the state of RAC1 [PMID 7479768, 7627555, 7721814, 7753201, 7980444, 8276860 and 203 more].
- CRK changes the state of RAC1 [PMID 7479768, 7627555, 7721814, 7753201, 8643598, 8810315 and 157 more].
- CTRC changes the state of PLAUR [PMID 1381366, 1850423, 8612581, 9030717, 10854857, 11342439 and 7 more].
- Each of CTSG, ELANE, KLK4, MMP12 changes the state of PLAUR [PMID 1381366, 1850423, 9030717, 10854857, 11342439, 12195704 and 6 more].
- DOCK1 changes the state of RAC1 [PMID 7479768, 7627555, 7721814, 7753201, 7980444, 8276860 and 206 more].
- EGFR changes the state of SRC [PMID 7513258, 10397732, 10675331, 11136732, 11257116, 11532961 and 16 more].
- GPLD1 changes the state of PLAUR [PMID 10395292, 10854857].
- ITGA3 changes the state of EGFR [PMID 10488121, 16267271].
- Each of ITGAM, ITGB2 changes the state of PLG [PMID 1829461, 2521625, 3813534, 4263615, 6891264, 7721938 and 3 more].
- Each of ITGAV, ITGB3 changes the state of SRC [PMID 7513258, 10397732, 10675331, 11136732, 11257116, 11532961 and 14 more].
- ITGB1 changes the state of EGFR [PMID 10488121, 15592458, 16267271, 18840653].
- LRP1 changes the state of ITGAV, ITGB3, ITGB5 [PMID 12615913]; PLAU, PLAUR, SERPINE1 [PMID 1315748, 2157592, 2166055, 2544876, 8307187, 9184208 and 2 more].
- PLAU changes the state of EGFR [PMID 10488121, 16267271]; HGF [PMID 1334458, 7822285, 11230736]; PLAUR [PMID 1381366, 1850423, 9030717, 10854857, 11342439, 12195704 and 6 more]; PLG [PMID 1829461, 2521625, 2935528, 3813534, 4263615, 6891264 and 4 more].
- PLAUR changes the state of EGFR [PMID 10488121, 16267271]; HGF [PMID 1334458, 7822285, 11230736]; PLG [PMID 1829461, 2521625, 2935528, 3813534, 4263615, 6891264 and 4 more].
- PLG changes the state of MMP12, MMP9 [PMID 9398846]; MMP13 [PMID 8663255, 9398846]; MMP3 [PMID 1783204, 2383557, 3058116, 7826345, 9398846]; PLAUR [PMID 1381366, 1829461, 1850423, 2521625, 2935528, 3023326 and 13 more]; PLAU [PMID 1829461, 2521625, 2935528, 3023326, 6749491, 6754569 and 1 more]; TGFB1 [PMID 2139036, 8126064, 16554301].
- SRC changes the state of BCAR1 [PMID 8621540, 10446041, 10753828, 11257116, 11369622, 11604500 and 36 more]; EGFR [PMID 1314835, 1537335, 1688559, 2022651, 2022652, 2543678 and 261 more]; RAC1 [PMID 1374684, 1381348, 1652056, 2466336, 2833705, 7479768 and 323 more].
- VLDLR changes the state of PLAU, PLAUR, SERPINE1 [PMID 1315748, 2157592, 2166055, 2544876, 7657671, 8307187].
- EGFR controls phosphorylation of SRC [PMID 7513258, 10397732, 10675331, 11136732, 11257116, 11532961 and 15 more].
- Each of HGF, ITGAV, ITGB3, PLAU, PLAUR, VTN controls phosphorylation of SRC [PMID 7513258, 10397732, 10675331, 11136732, 11257116, 11532961 and 13 more].
- SRC controls phosphorylation of BCAR1 [PMID 10446041, 10753828, 11257116, 11369622, 12590707, 12601080 and 29 more]; EGFR [PMID 1314835, 1537335, 1688559, 2022651, 2022652, 2543678 and 259 more].
- CTRC controls transport of PLAUR [PMID 1381366, 1850423, 8612581, 9030717, 10854857, 11342439 and 7 more].
- Each of CTSG, ELANE, KLK4, MMP12, PLAU controls transport of PLAUR [PMID 1381366, 1850423, 9030717, 10854857, 11342439, 12195704 and 6 more].
- GPLD1 controls transport of PLAUR [PMID 10395292, 10854857].
- LRP1 controls transport of ITGAV, ITGB3, ITGB5 [PMID 12615913]; PLAU, PLAUR, SERPINE1 [PMID 1315748, 2157592, 2166055, 2544876, 8307187, 9184208 and 2 more].
- PLG controls transport of PLAUR [PMID 1381366, 1829461, 1850423, 2521625, 3023326, 6749491 and 12 more]; PLAU [PMID 1829461, 2521625, 3023326, 6749491, 6754569, 6891264].
- VLDLR controls transport of PLAU, PLAUR, SERPINE1 [PMID 1315748, 2157592, 2166055, 2544876, 7657671, 8307187].
- Found in complexes with one another: ITGAV, ITGB3, NCL, PLAU, PLAUR, VTN [PMID 1689240, 1694173, 2478219, 3920216, 7532190, 7691831 and 30 more].
- Found in complexes with one another: FGA, FGB, FGG, ITGAM, ITGB2, PLAU, PLAUR [PMID 8871662, 12297042, 14681455, 19296670, 19693543].
- Found in complexes with one another: FN1, ITGA5, ITGB1, PLAU, PLAUR [PMID 3546305, 9914169, 10684262, 12297042, 12682293, 12902636 and 3 more].
- Found in complexes with one another: ITGAV, ITGB5, PLAU, PLAUR, SERPINE1, VTN [PMID 1694173, 1695900, 1698787, 2503541, 8508955, 10537314 and 11 more].
- Found in complexes with one another: ITGA3, ITGB1, PLAU, PLAUR, VTN [PMID 3546305, 9360995, 10811835, 11358957, 12297042, 14681455 and 2 more].
- Found in complexes with one another: FPR1, PLAUR.
- Found in complexes with one another: FPR2, PLAUR.
- Found in complexes with one another: FPR3, PLAUR.
- Found in complexes with one another: ITGB3, SERPINE1.
- Found in complexes with one another: BCAR1, CRK, DOCK1 [PMID 11071869, 11114738, 11146654, 16025104, 17038317].